Tetrahydrocorticosterone (cpd03257) in ModelSEED biochemistry

formula C21H34O4, charge 0, mass 350.0; SMILES C[C@]12CC[C@@H](O)C[C@H]1CC[C@@H]1[C@@H]2[C@@H](O)C[C@]2(C)[C@@H](C(=O)CO)CC[C@@H]12; InChIKey RHQQHZQUAMFINJ-DTDWNVJFSA-N

KEGG C05476

Consumed in:
- NAD + Tetrahydrocorticosterone <=> NADH + H+ + 5beta-Pregnane-11beta,21-diol-3,20-dione (rxn03307, EC 1.1.1.50)
- NADP + Tetrahydrocorticosterone <=> NADPH + H+ + 5beta-Pregnane-11beta,21-diol-3,20-dione (rxn03308, EC 1.1.1.50)
- NAD + Tetrahydrocorticosterone <=> NADH + H+ + 5beta-Pregnane-3alpha,21-diol-11,20-dione (rxn03309, EC 1.1.1.146)
- NADP + Tetrahydrocorticosterone <=> NADPH + H+ + 5beta-Pregnane-3alpha,21-diol-11,20-dione (rxn03310, EC 1.1.1.146)